Type: protein
Organism: Homo sapiens

Curated causal relations that act on it:
CTCF (Transcriptional repressor CTCF) increases the expression of [this protein] by transcriptional regulation (indirect).
  Evidence (PMID 22615834; Homo sapiens, breast cancer cell line): Epigenetic repression of [this protein] is mediated by methylation of a proximal promoter and a loss of CTCF binding. knocking-down CTCF expression hampered [this protein] expression, suggesting CTCF positively regulated [this protein] transcription presumably by binding to unmethylated promoter poised at transcription-ready state.

Regulated entity: RARRES1
Identifier: P49788
Protein name: Retinoic acid receptor responder protein 1